Pathway: molybdopterin biosynthesis
Organism: Aspergillus fischeri (strain ATCC 1020 / DSM 3700 / CBS 544.65 / FGSC A1164 / JCM 1740 / NRRL 181 / WB 181) (Neosartorya fischeri)

Class: Cofactor biosynthesis

Member: Molybdopterin synthase catalytic subunit, gene cnxH, UniProt A1D7X4, EC 2.8.1.12
  2 [molybdopterin-synthase sulfur-carrier protein]-C-terminal-Gly-aminoethanethioate + cyclic pyranopterin phosphate + H2O = molybdopterin + 2 [molybdopterin-synthase sulfur-carrier protein]-C-terminal Gly-Gly + 2 H(+) [RHEA:26333]
  Location: Cytoplasm
  Function: Catalytic subunit of the molybdopterin synthase complex, a complex that catalyzes the conversion of precursor Z into molybdopterin. Acts by mediating the incorporation of 2 sulfur atoms from thiocarboxylated MOCS2A into precursor Z to generate a dithiolene group.
  Evidence for the pathway: by sequence model
Member: Molybdenum cofactor sulfurase, gene hxB, UniProt A1CX75, EC 2.8.1.9
  Mo-molybdopterin + L-cysteine + AH2 = thio-Mo-molybdopterin + L-alanine + A + H2O [RHEA:42636]
  Cofactors: pyridoxal 5'-phosphate
  Function: Sulfurates the molybdenum cofactor. Sulfation of molybdenum is essential for xanthine dehydrogenase (XDH) and aldehyde oxidase (ADO) enzymes in which molybdenum cofactor is liganded by 1 oxygen and 1 sulfur atom in active form.
  Evidence for the pathway: by similarity
